Reaction: D-tagatopyranose + H(+) + ATP = ADP + D-Allose 6-phosphate
Mass and charge balanced.
Compounds:
- D-tagatopyranose (MNXM1364099; chebi:4249), C6H12O6, charge 0, SMILES OCC1(O)OC[C@@H](O)[C@H](O)[C@@H]1O
- H(+) (MNXM1; mnx:PROTON), H, charge 1, SMILES [H+]
- ATP (MNXM3; chebi:30616), C10H12N5O13P3, charge -4, SMILES NC1=NC=NC2=C1N=CN2[C@@H]1O[C@H](COP(=O)([O-])OP(=O)([O-])OP(=O)([O-])[O-])[C@@H](O)[C@H]1O
- ADP (MNXM40333; chebi:456216), C10H12N5O10P2, charge -3, SMILES NC1=NC=NC2=C1N=CN2[C@@H]1O[C@H](COP(=O)([O-])OP(=O)([O-])[O-])[C@@H](O)[C@H]1O
- D-Allose 6-phosphate (MNXM729665; keggC:C02962), C6H13O9P, charge 0, SMILES O=P(O)(O)OC[C@H]1OC(O)[C@H](O)[C@H](O)[C@@H]1O

The same reaction in each source database:
- ModelSEED: ATP + D-Tagatose = ADP + H+ + D-Hexose 6-phosphate

Names: hexokinase; ATP-dependent hexokinase; ATP:D-hexose 6-phosphotransferase; HEXOKINASE-RXN.c.metaexp.TAGATOSE_TAGATOSE-6-PHOSPHATE; glucose ATP phosphotransferase; hexokinase (phosphorylating); hexokinase D; hexokinase type IV; hexokinase type IV glucokinase; HEXOKINASE-RXN.d.metaexp.TAGATOSE_TAGATOSE-6-PHOSPHATE
EC numbers: 2.7.1.1 (hexokinase)
Source identifiers: ModelSEED rxn36740, ModelSEED rxn36747
MetaNetX MNXR182005
